DNMT1 (DNA (cytosine-5-)-methyltransferase 1)
Signalling relations curated in SPIKE. Organism: Homo sapiens.

- Upstream: E2F1 activates (+) DNMT1 by transcription regulation. Generated from Curie catalysis cre938 and reaction (re938) [Calzone 2008, PMID 18319725]
- Upstream: TP53 inhibits (-) DNMT1 by transcription regulation. Automated transfer [Riley 2008, PMID 18431400]
- Upstream: STAT3 activates (+) DNMT1 by transcription regulation [Zhang 2006, PMID 16861352]
- Upstream: MIR148A inhibits (-) DNMT1. Luciferase activity assay [Braconi 2010, PMID 20146264]
- Upstream: MIR152 inhibits (-) DNMT1. Luciferase activity assay [Braconi 2010, PMID 20146264]
- Upstream: PCNA activates (+) DNMT1 by physical interaction [Mortusewicz 2008, PMID 18384127] [Palii 2008, PMID 17991895]
- Upstream: UHRF1 activates (+) the regulation of CpG sites by DNMT1 by physical interaction, acting on DNMT1 [Cedar 2009, PMID 19308066]
- Upstream: UHRF1 activates (+) the regulation of CpG islands by DNMT1 by physical interaction, acting on DNMT1 [Cedar 2009, PMID 19308066]
- Upstream: HELLS activates (+) DNMT1 by physical interaction [Myant 2008, PMID 17967891]
- Downstream: DNMT1 inhibits (-) CpG islands by methylation [Cedar 2009, PMID 19308066]
- Downstream: DNMT1 inhibits (-) CpG sites by methylation [Cedar 2009, PMID 19308066]
- Interacts with: BLTP3A [PMID 17934516]; UHRF1 [PMID 17934516, 20210320]; TRIM27 (IP) [PMID 16169070, 16713569]; ANXA5 [PMID 8667030]; NRIP1 (IP) [PMID 17972916]; EED (Y2H) [PMID 17145710]; YWHAZ [PMID 15161933]; EZH2 (Y2H) [PMID 16357870, 17145710]; CXXC1 (IP) [PMID 18680430]; HDAC2 (IP) [PMID 10888872]